One subsystem of OptFlux repository model iCce806, a genome-scale metabolic model of an organism that the file does not name: 10 reactions and 10 genes.

reaction | equation | compartment | EC | gene rule | PMID
ATP_adenylyltransferase | ADP + ATP + H+ => P1 P4 Bis5 adenosyl tetraphosphate + Phosphate | cytosol | 2.7.7.53 | cce_4376 | -
serine O acetyltransferase | Acetyl CoA + L Serine <=> O Acetyl L serine + CoA | cytosol | 2.3.1.30 | (cce_3879) or (cce_0553) | -
cysteine_synthase | O Acetyl L serine + Hydrogen sulfide => Acetate + L Cysteine | cytosol | 4.2.99.8 | (cce_0210) or (cce_1473) | -
adenylyl sulfate kinase | Adenosine 5 phosphosulfate + ATP => ADP + H+ + 3 Phosphoadenylyl sulfate | cytosol | 2.7.1.25 | cce_3972 | -
phosphoadenylyl sulfate reductase thioredoxin | 3 Phosphoadenylyl sulfate + Reduced thioredoxin => 2 H+ + Adenosine 3 5 bisphosphate + Sulfite + Oxidized thioredoxin | cytosol | - | cce_0258 | -
3 5 bisphosphate nucleotidase | H2O + Adenosine 3 5 bisphosphate => AMP + Phosphate | cytosol | 3.1.3.7 | cce_4423 | -
ferredoxin sulfite reductase | 6 ferredoxin reduced form 2Fe 2S type + 7 H+ + Sulfite => 6 ferredoxin oxidixed form 2Fe 2S type + 3 H2O + Hydrogen sulfide | cytosol | 1.8.7.1 | cce_3180 | -
3 Phospho 5 adenylyl sulfate 3 phosphohydrolase | H2O + 3 Phosphoadenylyl sulfate => Adenosine 5 phosphosulfate + Phosphate | cytosol | 3.1.3.7 | cce_4423 | -
APS ATP adenylyltransferase | Adenosine 5 phosphosulfate + ATP => P1 P4 Bis5 adenosyl tetraphosphate + Sulfate | cytosol | 2.7.7.53 | cce_4376 | -
sulfate_adenylyltransferase | ATP + H+ + Sulfate => Adenosine 5 phosphosulfate + Diphosphate | cytosol | 2.7.7.4 | cce_4658 | -

Genes: cce_3972, cce_4376, cce_4423, cce_0210, cce_1473, cce_3180, cce_0258, cce_4658, cce_3879, cce_0553

Subsystem: Sulfur Metabolism